MNXR99925: Galactosylceramide sulfotransferase

Reaction: adenosine 3',5'-bisphosphate + Sulfatide galactocerebroside = 3'-phosphoadenylyl sulfate + D-galactosyl-N-acylsphingosine
Not balanced or not checked.
Compounds:
- adenosine 3',5'-bisphosphate (MNXM1103458; chebi:58343), C10H11N5O10P2, charge -4, SMILES NC1=NC=NC2=C1N=CN2[C@@H]1O[C@H](COP(=O)([O-])[O-])[C@@H](OP(=O)([O-])[O-])[C@H]1O
- Sulfatide galactocerebroside (MNXM163584; biggM:sgalside_cho)
- 3'-phosphoadenylyl sulfate (MNXM1104555; chebi:58339), C10H11N5O13P2S, charge -4, SMILES NC1=NC=NC2=C1N=CN2[C@@H]1O[C@H](COP(=O)([O-])OS(=O)(=O)[O-])[C@@H](OP(=O)([O-])[O-])[C@H]1O
- D-galactosyl-N-acylsphingosine (MNXM162408; biggM:galside_cho)

The same reaction in each source database:
- BiGG GAL3ST11_cho (Galactosylceramide sulfotransferase): H+ + Adenosine 3',5'-bisphosphate + Sulfatide galactocerebroside = 3'-Phosphoadenylyl sulfate + D-galactosyl-N-acylsphingosine
